Organism: Mus musculus
Source: PhosphoSitePlus regulatory sites

Modified sites with a known effect (1):
- S12 phosphorylation: KNFKRRLsLSVPRPE | function: phosphorylation; enzymatic activity, induced | process: cytoskeletal reorganization | note: inhibits cofilin phosphorylation | PMID 24831015

Protein: Cdk18 (cyclin dependent kinase 18)
Protein type: Cell cycle regulation; EC 2.7.11.22; KINASE; Kinase, protein; Motility/polarity/chemotaxis; Protein kinase, CMGC; Protein kinase, Ser/Thr (non-receptor)
UniProt: Q04899
